A KEGG ortholog group

Pathways
  Aminoacyl-tRNA biosynthesis (map00970)

Functional classification
  KEGG Orthology (KO) > Brite Hierarchies > RNA family > Non-coding RNAs
  Non-coding RNAs > Transfer RNA

This ortholog is tRNA Pyl.
KEGG ortholog K14239
Symbol: tRNA-Pyl

References
  Srinivasan G et al. Pyrrolysine encoded by UAG in Archaea: charging of a UAG-decoding specialized tRNA. Science 296:1459-62 (2002) doi:10.1126/science.1069588
